Chlorpyrifos
Bursaphelenchus xylophilus, Comparative Toxicogenomics Database, MeSH D004390

Chlorpyrifos results in decreased activity of protein:
- ACE-1, ACE-2 (PMID 21556353)

Interactions in context:
- ACE-3 protein inhibits the reaction [Chlorpyrifos results in decreased activity of ACE-1 protein] (PMID 21556353)
- ACE-3 protein inhibits the reaction [Chlorpyrifos results in decreased activity of ACE-2 protein] (PMID 21556353)
